# SNCA (synuclein alpha)

Organism: Homo sapiens
Source: CollecTRI2
Regulator class: candidate transcription cofactor
Content: signed links from curated resources and from text mining of abstracts (ExTRI2); counts in brackets are statements of an increase or a decrease

Activated targets (188):
- MAOB: ExTRI2 (2 up, 0 down); PMID 29769405, 32086435
- GSK3B: ExTRI2 (5 up, 0 down); PMID 19369384, 17712623, 21050448, 36523604, 20405200
- SCARB2: ExTRI2; PMID 37200393
- LPCAT1: ExTRI2; PMID 35108590
- HTR1A: ExTRI2; PMID 29781098
- GNPTAB: ExTRI2; PMID 37200393
- RIPK1: ExTRI2; PMID 36634793
- UTRN: ExTRI2; PMID 10995443
- MMP2: ExTRI2; PMID 20026244
- CALB1 (calbindin 1): ExTRI2; PMID 18568448, 31267130
- NEFL: ExTRI2 (3 up, 1 down); PMID 29571767, 35940118, 27292537
- TUBB3: ExTRI2; PMID 18417705
- IL17A: ExTRI2 (2 up, 0 down); PMID 34648304, 36343753
- ADGRL1: ExTRI2; PMID 19630439
- DDIT3: ExTRI2 (2 up, 0 down); PMID 23934647, 22434142
- GPX1: ExTRI2 (2 up, 0 down); PMID 23507046
- SMPD1: ExTRI2; PMID 37200393
- NOS1: ExTRI2 (2 up, 0 down); PMID 25043722, 20638384
- TFRC: ExTRI2 (2 up, 1 down); PMID 27343690, 33664298
- GFAP: ExTRI2 (4 up, 0 down); PMID 19932737, 28126640, 21960009, 32911644
- CAT: ExTRI2 (2 up, 2 down); PMID 25356396, 37414324
- GJB1: ExTRI2; PMID 32712773
- ROCK2: ExTRI2; PMID 26683082
- NR0B2: ExTRI2 (2 up, 0 down); PMID 26342897
- CLU: ExTRI2 (2 up, 0 down); PMID 33003328, 33045109
- CD44: ExTRI2 (2 up, 0 down); PMID 19457162
- MAP1A: ExTRI2; PMID 33000527
- SNCAIP: ExTRI2; PMID 32541975, 11907799, 12814656
- PINK1: ExTRI2 (2 up, 1 down); PMID 32120069, 34827672, 29166608, 20464527, 37956489
- TLR2: ExTRI2 (7 up, 1 down); PMID 29779267, 33792662, 25522431, 31098954, 35269482, 26272943, 29458199
- RPS6KB1 (ribosomal protein S6 kinase B1): ExTRI2; PMID 27895530
- CCND1: ExTRI2; PMID 33748099
- CCND2: ExTRI2; PMID 33748099
- EP300 (EP300 lysine acetyltransferase): ExTRI2; PMID 21307242
- ACHE: ExTRI2; PMID 10995443
- MCU: ExTRI2 (2 up, 0 down); PMID 34744980, 36754160
- PIP5K1C: ExTRI2 (2 up, 0 down); PMID 37838947
- GJA1: ExTRI2 (2 up, 0 down); PMID 31033038
- ATF4: ExTRI2 (2 up, 0 down); PMID 21166675, 33277577
- TRIB3: ExTRI2; PMID 26224857
- TOMM40: ExTRI2; PMID 23626796
- MAPK8IP1 (mitogen-activated protein kinase 8 interacting protein 1): ExTRI2; PMID 11790792
- CIITA: ExTRI2 (2 up, 0 down); PMID 35291899, 28736195
- LCN2: ExTRI2; PMID 35040039
- CSF3: ExTRI2; PMID 18950714
- CX3CR1 (C-X3-C motif chemokine receptor 1): ExTRI2; PMID 32257540, 37300531
- E2F3: ExTRI2; PMID 33748099
- ABCC8: ExTRI2 (3 up, 0 down); PMID 29951492, 35441806
- HAMP (hepcidin antimicrobial peptide): ExTRI2 (3 up, 2 down); PMID 32210768, 33704649
- FN1: ExTRI2; PMID 36539052
- IL6: ExTRI2 (6 up, 1 down); PMID 17012252, 33055242, 36158826, 28921554, 37415931, 36523604, 35895134
- NUP62: ExTRI2 (2 up, 0 down); PMID 28573674, 33152946
- GCG: ExTRI2; PMID 35652923
- MAPT: ExTRI2 (4 up, 0 down); PMID 31783120, 15755542, 33452693, 33264426, 18561034, 18661559, 21846727, 30176989 and 1 more
- HSPA8: ExTRI2; PMID 25207598
- TGFB1 (transforming growth factor beta 1): ExTRI2 (3 up, 1 down); PMID 28347704, 28126640, 29246926, 36162511, 31888724
- HES5: ExTRI2 (2 up, 0 down); PMID 18417705
- SNAP25: ExTRI2; PMID 22187053
- F2R: ExTRI2; PMID 20511551
- KCNA3 (potassium voltage-gated channel subfamily A member 3): ExTRI2 (2 up, 0 down); PMID 32597830, 35332154
- SYNGAP1: ExTRI2; PMID 33033239
- ABL1: ExTRI2 (5 up, 0 down); PMID 24412932, 33951536, 23787811, 34816484
- C3AR1 (complement C3a receptor 1): ExTRI2; PMID 36162511
- IL1B: ExTRI2 (12 up, 5 down); PMID 29779267, 38075821, 30524354, 23383169, 36162511, 28921554, 36158826, 33506583 and 5 more
- MMP14: ExTRI2 (2 up, 0 down); PMID 19457162
- NOS2: ExTRI2 (2 up, 0 down); PMID 19032594, 30165873, 37885917
- BAG3 (BAG cochaperone 3): ExTRI2; PMID 28941726
- TADA2A: ExTRI2; PMID 34065515
- RHOA: ExTRI2; PMID 29154191
- XBP1: ExTRI2; PMID 22528838
- EEA1: ExTRI2; PMID 34270920
- CDK4: ExTRI2; PMID 33748099
- RAB10: ExTRI2; PMID 35012605
- NDFIP1: ExTRI2; PMID 24475238
- NGFR: ExTRI2; PMID 22579457
- IL16: ExTRI2; PMID 38075821, 35291899
- SRC: ExTRI2 (2 up, 0 down); PMID 35421944, 32372484, 29416594
- CYBB: ExTRI2 (7 up, 0 down); PMID 29154191
- AQP4: ExTRI2 (7 up, 1 down); PMID 22131281, 36637746, 11717465, 23861848, 32072250, 27035238
- L1CAM: ExTRI2 (4 up, 0 down); PMID 37286800
- CSF2: ExTRI2; PMID 38075821, 33839625
- CTSD: ExTRI2; PMID 37200393
- SLC2A4: ExTRI2; PMID 34393754
- ARF6: ExTRI2; PMID 37838947
- FAF1: ExTRI2; PMID 18573343
- IRF7: ExTRI2; PMID 34431219
- AIF1: ExTRI2; PMID 32154238
- ACO1: ExTRI2 (2 up, 0 down); PMID 33704649, 37674042
- CRMP1: ExTRI2; PMID 27358461
- ENDOG: ExTRI2; PMID 24129513
- NFE2L2: ExTRI2 (2 up, 2 down); PMID 23454680, 34092244, 31235589
- PPP2CA: ExTRI2 (4 up, 1 down); PMID 16030137, 22326202, 25567480, 25050165, 24117685
- SIRT1: ExTRI2 (2 up, 1 down); PMID 36125010, 29571747, 37113744
- HSPA4: ExTRI2 (4 up, 0 down); PMID 16756753, 26135068, 23594135, 21832061
- CDH2: ExTRI2; PMID 37286800
- TRPC3: ExTRI2; PMID 27904950
- BGLAP: ExTRI2; PMID 17189270
- TNFRSF10B: ExTRI2; PMID 36791922
- TNF: ExTRI2 (8 up, 0 down); PMID 29634982, 28126640, 33055242, 31888724, 37415931, 31098954, 36523604, 35895134
- H2AX: ExTRI2 (3 up, 0 down); PMID 37674042, 30050065, 35394877
- BDNF: ExTRI2 (4 up, 6 down); PMID 20405200, 21124898, 28153532, 35784012, 15110760, 26822976, 36162511, 33472823 and 1 more
- TOR1A: ExTRI2; PMID 35420219
- ITPKB: ExTRI2 (2 up, 0 down); PMID 36768321
- AKT1: ExTRI2 (4 up, 0 down); PMID 21474915, 3307770, 25206648, 36125010, 27886249
- APOE: ExTRI2; PMID 19932737, 18297066
- IRF1 (interferon regulatory factor 1): ExTRI2 (3 up, 0 down); PMID 34916189
- PANX1 (pannexin 1): ExTRI2 (2 up, 0 down); PMID 31033038
- ATP13A2: ExTRI2; PMID 32120069, 34827672, 27399248
- TBK1: ExTRI2; PMID 35394877
- NOS3: ExTRI2; PMID 36125010
- YWHAE: ExTRI2; PMID 21960009
- GH1: ExTRI2; PMID 18950714
- PARK7: ExTRI2 (5 up, 2 down); PMID 29200905, 16978583, 18585082, 20464527, 28330770, 21372141
- GZMH: ExTRI2; PMID 28108469
- PLCB1: ExTRI2 (3 up, 1 down); PMID 22286107, 27871937, 36523604
- FCGR2B: ExTRI2; PMID 26342897
- IDE: ExTRI2; PMID 26343304
- CAV1: ExTRI2 (2 up, 1 down); PMID 12787066, 34321069
- TSC2: ExTRI2; PMID 29966750
- HACE1: ExTRI2; PMID 34593974
- CEBPB (CCAAT enhancer binding protein beta): ExTRI2; PMID 32566108
- ITGAE: ExTRI2; PMID 29560431
- CDKN2A (cyclin dependent kinase inhibitor 2A): ExTRI2; PMID 37674042
- YKT6: ExTRI2; PMID 31648898
- SERPINE1: ExTRI2 (4 up, 0 down); PMID 22619171, 32035284
- IL1A: ExTRI2; PMID 28126640
- MAP1LC3A: ExTRI2; PMID 30755581
- ALOX15: ExTRI2; PMID 37622525
- VAMP2: ExTRI2; PMID 35420219
- RAB27A: ExTRI2; PMID 28450057
- LRRK2: ExTRI2 (6 up, 1 down); PMID 35012605, 31385687, 18790059, 34168481, 29473656, 35269482, 24927544, 22357653 and 1 more
- FOXO3: ExTRI2 (2 up, 0 down); PMID 29054856, 37113744
- CHAT: ExTRI2; PMID 37047030
- MMP9: ExTRI2 (3 up, 0 down); PMID 20026244, 31768670, 30885616
- SGK1: ExTRI2; PMID 30966771
- SLC17A5: ExTRI2; PMID 37200393
- BCL2L11: ExTRI2; PMID 31938148
- AWAT1: ExTRI2; PMID 33414430
- MAOA: ExTRI2 (3 up, 0 down); PMID 33815093
- P2RX7: ExTRI2 (2 up, 0 down); PMID 25983062, 36202834
- PELI1: ExTRI2; PMID 32355963
- MYC (MYC proto-oncogene, bHLH transcription factor): ExTRI2; PMID 33748099
- ROCK1: ExTRI2; PMID 36539052
- SLC6A3: ExTRI2 (10 up, 13 down); PMID 28190238, 14550771, 14756560, 12672538, 26048988, 26442590, 26232401, 24148766 and 27 more
- CASP12: ExTRI2 (2 up, 0 down); PMID 23934647, 16239241
- TP53: ExTRI2 (3 up, 2 down); PMID 35064206, 36125010, 12397073, 24646317
- TP53BP1: ExTRI2; PMID 30050065
- AGRN: ExTRI2; PMID 32072250
- IL18: ExTRI2; PMID 30524354
- NFKBIA: ExTRI2 (2 up, 0 down); PMID 24361600
- NLRP3: ExTRI2 (5 up, 1 down); PMID 26676570, 36158826, 36385231, 34507948, 34930303, 32010254
- IFNG: ExTRI2 (2 up, 2 down); PMID 28126640, 29779267, 35291899
- LMNB1: ExTRI2; PMID 34359864
- CDK5: ExTRI2; PMID 23954626
- SPP1: ExTRI2; PMID 28108469
- THY1: ExTRI2; PMID 34082066
- GRK5: ExTRI2; PMID 19852948
- HSPA5: ExTRI2 (2 up, 0 down); PMID 27145383, 25863526
- NAPA: ExTRI2; PMID 35420219
- TXNIP: ExTRI2; PMID 34276337
- FUZ: ExTRI2; PMID 30026307
- VEGFA: ExTRI2 (2 up, 1 down); PMID 32914394, 24521289, 28569795, 34713920
- F2RL1: ExTRI2; PMID 30372685
- PTGS1: ExTRI2; PMID 20409326
- MAP3K5: ExTRI2; PMID 25219466
- MAPK8: ExTRI2; PMID 34715309
- CD63: ExTRI2; PMID 29632069
- RORC: ExTRI2 (3 up, 0 down); PMID 36343753
- PLK3: ExTRI2; PMID 23710708
- TRAP1: ExTRI2; PMID 22319455
- SOD1: ExTRI2 (2 up, 0 down); PMID 36672132, 29776378, 27424009, 27853754, 27322773
- ICAM1: ExTRI2 (2 up, 0 down); PMID 17012252, 38075821
- ACTA1: ExTRI2; PMID 36539052
- SORT1: ExTRI2; PMID 22579457
- SNCB (synuclein beta): ExTRI2 (2 up, 0 down); PMID 3307770, 21304957
- RAB5B: ExTRI2 (3 up, 0 down); PMID 32171588, 31933723, 26003734
- SEL1L (SEL1L adaptor subunit of SYVN1 ubiquitin ligase): ExTRI2; PMID 28771510
- CXCL10: ExTRI2 (4 up, 0 down); PMID 22178859, 38075821
- CD274: ExTRI2; PMID 34473230
- FHOD1 (formin homology 2 domain containing 1): ExTRI2; PMID 38125428
- SLC11A2: ExTRI2 (3 up, 0 down); PMID 37584076, 33704649, 32379419, 32210768, 37674042
- EPHX2: ExTRI2; PMID 29735655
- RAC1: ExTRI2 (2 up, 0 down); PMID 27886249
- PLA2G1B: ExTRI2; PMID 25761116
- PRKAA2 (protein kinase AMP-activated catalytic subunit alpha 2): ExTRI2; PMID 28538683
- OTUD3: ExTRI2; PMID 35490179
- PLK2: ExTRI2 (3 up, 1 down); PMID 23209687, 21050448, 22988096
- CLEC7A: ExTRI2; PMID 37495085

Repressed targets (125):
- ACTA2 (actin alpha 2, smooth muscle): ExTRI2; PMID 32327648
- ADAMTS13 (ADAM metallopeptidase with thrombospondin type 1 motif 13): ExTRI2; PMID 37137784
- ADNP (activity dependent neuroprotector homeobox): ExTRI2 (0 up, 2 down); PMID 27003787
- ADORA2A (adenosine A2a receptor): ExTRI2; PMID 27342081
- ALDH1A1 (aldehyde dehydrogenase 1 family member A1): ExTRI2; PMID 24865427
- ANG (angiogenin): ExTRI2 (0 up, 3 down); PMID 21091473, 23409128
- APP (amyloid beta precursor protein): ExTRI2 (1 up, 2 down); PMID 30366065, 34713522, 34503546, 17367539, 36702318
- ARL6IP5 (ARF like GTPase 6 interacting protein 5): ExTRI2 (1 up, 1 down); PMID 37445677
- ATG5 (autophagy related 5): ExTRI2 (1 up, 2 down); PMID 32010254, 29551576, 35132125
- BAX (BCL2 associated X, apoptosis regulator): ExTRI2 (2 up, 3 down); PMID 31938148, 26822976, 38203538, 31059759, 28990084
- BCL2 (BCL2 apoptosis regulator): ExTRI2 (1 up, 5 down); PMID 17712623, 26822976, 12223445, 31938148, 29200905, 19852948, 28990084, 31059759 and 1 more
- BECN1 (beclin 1): ExTRI2; PMID 26822891
- CADPS2 (calcium dependent secretion activator 2): ExTRI2, SIGNOR (0 up, 2 down); PMID 28647363
- CALB2 (calbindin 2): ExTRI2; PMID 31267130
- CASP3 (caspase 3): ExTRI2 (3 up, 4 down); PMID 31938148, 12397073, 27358461, 27145383
- CCR6 (C-C motif chemokine receptor 6): ExTRI2; PMID 29560431
- CD200 (CD200 molecule): ExTRI2 (0 up, 2 down); PMID 33892001
- CDKN1A (cyclin dependent kinase inhibitor 1A): ExTRI2 (1 up, 1 down); PMID 34359864, 37674042, 37859325
- CDKN1C (cyclin dependent kinase inhibitor 1C): ExTRI2; PMID 33748099
- CHCHD2 (coiled-coil-helix-coiled-coil-helix domain containing 2): ExTRI2 (1 up, 2 down); PMID 33685516, 31600778
- CLPP (caseinolytic mitochondrial matrix peptidase proteolytic subunit): ExTRI2 (1 up, 1 down); PMID 30877431
- CNR1 (cannabinoid receptor 1): ExTRI2 (0 up, 2 down); PMID 23345080
- CNTF (ciliary neurotrophic factor): ExTRI2; PMID 27581683
- CPLX1 (complexin 1): ExTRI2; PMID 25112678
- CREB1 (cAMP responsive element binding protein 1): ExTRI2 (0 up, 2 down); PMID 22060133, 32659473
- CXCL12 (C-X-C motif chemokine ligand 12): ExTRI2 (2 up, 1 down); PMID 31831012, 36158826
- CYCS (cytochrome c, somatic): ExTRI2; PMID 25416158
- DBH (dopamine beta-hydroxylase): ExTRI2; PMID 24252179
- DDC (dopa decarboxylase): ExTRI2; PMID 16981894
- DLG4 (discs large MAGUK scaffold protein 4): ExTRI2 (1 up, 1 down); PMID 33000527, 30481547
- DNM1L (dynamin 1L): ExTRI2 (1 up, 1 down); PMID 31744532, 22445325, 31881179
- FMR1 (fragile X messenger ribonucleoprotein 1): ExTRI2; PMID 31768670
- FOS (Fos proto-oncogene, AP-1 transcription factor subunit): ExTRI2 (2 up, 1 down); PMID 23209687, 36162511, 36523604
- FOXP3 (forkhead box P3): ExTRI2; PMID 36343753
- GAP43 (growth associated protein 43): ExTRI2; PMID 25309425
- GAPDH (glyceraldehyde-3-phosphate dehydrogenase): ExTRI2; PMID 29408361
- GBA1 (glucosylceramidase beta 1): ExTRI2 (1 up, 4 down); PMID 26610904, 26965692, 25802027, 36769009
- GCH1 (GTP cyclohydrolase 1): ExTRI2; PMID 24148766
- GDNF (glial cell derived neurotrophic factor): ExTRI2 (1 up, 1 down); PMID 29749529, 23771222, 36089218
- GLO1 (glyoxalase I): ExTRI2; PMID 20711648
- GPLD1 (glycosylphosphatidylinositol specific phospholipase D1): ExTRI2 (0 up, 9 down); PMID 28490713, 11821392, 19146388
- GRIA1 (glutamate ionotropic receptor AMPA type subunit 1): ExTRI2 (0 up, 3 down); PMID 37128335, 37328503
- GRIN2B (glutamate ionotropic receptor NMDA type subunit 2B): ExTRI2 (0 up, 3 down); PMID 25846226, 33000527, 33033239
- GRM5 (glutamate metabotropic receptor 5): ExTRI2 (1 up, 1 down); PMID 33461598, 35709886, 21103359, 28945221
- HCRT (hypocretin neuropeptide precursor): ExTRI2; PMID 36689149, 30346439, 31417337, 33466831
- HIF1A (hypoxia inducible factor 1 subunit alpha): ExTRI2 (3 up, 1 down); PMID 28134982, 20117172
- HMGB1 (high mobility group box 1): ExTRI2 (1 up, 1 down); PMID 34359864, 24178442, 26822891
- HMOX1 (heme oxygenase 1): ExTRI2 (1 up, 2 down); PMID 23454680, 27097841
- HSPA1B (heat shock protein family A (Hsp70) member 1B): ExTRI2 (0 up, 2 down); PMID 26169945, 26742515, 21372141
- HTT (huntingtin): ExTRI2; PMID 27824888, 22119730
- IGF1 (insulin like growth factor 1): ExTRI2; PMID 38094080, 20445049
- IGF2R (insulin like growth factor 2 receptor): ExTRI2; PMID 27509067
- IL10 (interleukin 10): ExTRI2 (1 up, 1 down); PMID 31888724, 21514692
- IL2 (interleukin 2): ExTRI2 (1 up, 1 down); PMID 31888724, 37415931
- IL4 (interleukin 4): ExTRI2 (1 up, 1 down); PMID 31888724, 26517968
- IL6ST (interleukin 6 cytokine family signal transducer): ExTRI2; PMID 36674945
- IRS1 (insulin receptor substrate 1): ExTRI2 (0 up, 2 down); PMID 25813876
- KAT2A (lysine acetyltransferase 2A): ExTRI2; PMID 36309909
- KCNB1 (potassium voltage-gated channel subfamily B member 1): ExTRI2; PMID 36640913
- KLK6 (kallikrein related peptidase 6): ExTRI2; PMID 22508489
- LAMP1 (lysosome associated membrane protein 1): ExTRI2; PMID 32915398
- LAMP2 (lysosome associated membrane protein 2): ExTRI2 (1 up, 4 down); PMID 33819549, 22426402, 34717775, 34968496, 29770111
- LILRB1 (leukocyte immunoglobulin like receptor B1): ExTRI2; PMID 29953413
- MAPK1 (mitogen-activated protein kinase 1): ExTRI2 (1 up, 3 down); PMID 12787066, 27886249, 20405200
- MDM2 (MDM2 proto-oncogene): ExTRI2; PMID 34916189
- MEF2D (myocyte enhancer factor 2D): ExTRI2 (1 up, 3 down); PMID 20816781, 19119233
- MIR10A (microRNA 10a): ExTRI2; PMID 31938148
- MMP13 (matrix metallopeptidase 13): ExTRI2 (0 up, 2 down); PMID 33343280
- MMRN1 (multimerin 1): ExTRI2 (1 up, 2 down); PMID 33083886, 35701443
- MT3 (metallothionein 3): ExTRI2; PMID 28353032
- MTOR (mechanistic target of rapamycin kinase): ExTRI2 (1 up, 1 down); PMID 31385687, 29551576, 36523604, 27895530
- MYD88 (MYD88 innate immune signal transduction adaptor): ExTRI2 (1 up, 1 down); PMID 36158826
- NANOG (Nanog homeobox): ExTRI2; PMID 36858582
- NMNAT3 (nicotinamide nucleotide adenylyltransferase 3): ExTRI2; PMID 35397003
- NOTCH1 (notch receptor 1): ExTRI2 (4 up, 5 down); PMID 18417705, 22833673, 26033182
- NR4A2 (nuclear receptor subfamily 4 group A member 2): ExTRI2 (2 up, 8 down); PMID 23220632, 26490873, 23152591, 22764233, 34609698, 31580415, 27099171, 36089218 and 4 more
- NRGN (neurogranin): ExTRI2 (1 up, 1 down); PMID 25446004, 36041863
- NTRK2 (neurotrophic receptor tyrosine kinase 2): ExTRI2 (0 up, 2 down); PMID 28923922
- PAK4 (p21 (RAC1) activated kinase 4): ExTRI2 (0 up, 2 down); PMID 17883396
- PARP1 (poly(ADP-ribose) polymerase 1): ExTRI2 (1 up, 1 down); PMID 19813144, 32475059
- PGP (phosphoglycolate phosphatase): ExTRI2; PMID 33198348
- PLA2G4A (phospholipase A2 group IVA): ExTRI2; PMID 21384098
- PLAT (plasminogen activator, tissue type): ExTRI2; PMID 20026244
- PLD1 (phospholipase D1): ExTRI2 (0 up, 2 down); PMID 29571767
- PLD2 (phospholipase D2): ExTRI2 (1 up, 8 down); PMID 29526688, 20664530, 15033366, 10491577, 12351575
- POMP (proteasome maturation protein): ExTRI2; PMID 34662812
- POU5F1 (POU class 5 homeobox 1): ExTRI2; PMID 36858582
- PPARG (peroxisome proliferator activated receptor gamma): ExTRI2; PMID 25356396
- PPARGC1A (PPARG coactivator 1 alpha): ExTRI2 (1 up, 1 down); PMID 22705949, 25363075, 26317511, 37956489
- PRKCD (protein kinase C delta): ExTRI2 (2 up, 7 down); PMID 22009151, 21307242, 34276337, 25416158, 36523604, 15978696
- PRNP (prion protein (Kanno blood group)): ExTRI2 (1 up, 1 down); PMID 31635805, 28448035, 23077527
- PTEN (phosphatase and tensin homolog): ExTRI2; PMID 31646884
- PTGS2 (prostaglandin-endoperoxide synthase 2): ExTRI2 (2 up, 1 down); PMID 27863501, 21384098, 30776354
- PTPA (protein phosphatase 2 phosphatase activator): ExTRI2 (0 up, 2 down); PMID 23796501, 25813876
- RET (ret proto-oncogene): ExTRI2; PMID 34100424
- RIMS3 (regulating synaptic membrane exocytosis 3): ExTRI2; PMID 26523794
- RPH3A (rabphilin 3A): ExTRI2 (0 up, 2 down); PMID 35918045
- SCD (stearoyl-CoA desaturase): ExTRI2; PMID 34301719, 30517862, 30527540
- SELP (selectin P): ExTRI2; PMID 35701444
- SIRT3 (sirtuin 3): ExTRI2; PMID 31931835
- SLC18A2 (solute carrier family 18 member A2): ExTRI2 (1 up, 1 down); PMID 12145295, 37568205, 19032594, 29515354
- SLC6A2 (solute carrier family 6 member 2): ExTRI2; PMID 17714497, 18800064, 17156375
- SLC6A4 (solute carrier family 6 member 4): ExTRI2 (0 up, 3 down); PMID 16882008, 19429025
- SNAP29 (synaptosome associated protein 29): ExTRI2; PMID 34535638
- SOD2 (superoxide dismutase 2): ExTRI2 (1 up, 1 down); PMID 31102768, 27424009, 30877431
- SOX2 (SRY-box transcription factor 2): ExTRI2; PMID 31722091, 36858582
- SPR (sepiapterin reductase): ExTRI2; PMID 12716427
- SQSTM1 (sequestosome 1): ExTRI2 (1 up, 1 down); PMID 32453651, 30755581, 37199240
- SV2A (synaptic vesicle glycoprotein 2A): ExTRI2; PMID 25669123
- SYN1 (synapsin I): ExTRI2 (2 up, 3 down); PMID 28533388, 26523794, 25445382
- SYN2 (synapsin II): ExTRI2; PMID 28533388
- SYNJ1 (synaptojanin 1): ExTRI2 (0 up, 2 down); PMID 37788328, 32419904
- TFEB (transcription factor EB): ExTRI2; PMID 34562559
- TH (tyrosine hydroxylase): ExTRI2 (10 up, 32 down); PMID 21748932, 17592526, 21656370, 18406059, 15308292, 28190238, 18357527, 25206917 and 34 more
- TLR3 (toll like receptor 3): ExTRI2 (3 up, 1 down); PMID 29779267, 31098954
- UBE2N (ubiquitin conjugating enzyme E2 N): ExTRI2; PMID 29200905
- UCHL1 (ubiquitin C-terminal hydrolase L1): ExTRI2 (2 up, 1 down); PMID 26169945, 21693148
- VDAC1 (voltage dependent anion channel 1): ExTRI2 (1 up, 1 down); PMID 24825319
- VDR (vitamin D receptor): ExTRI2 (0 up, 2 down); PMID 33198348
- VGF (VGF nerve growth factor inducible): ExTRI2; PMID 34717775
- VIM (vimentin): ExTRI2; PMID 32327648
- VTI1B (vesicle transport through interaction with t-SNAREs 1B): ExTRI2; PMID 34535638
- VWF (von Willebrand factor): ExTRI2; PMID 37137784
- YWHAQ (tyrosine 3-monooxygenase/tryptophan 5-monooxygenase activation protein theta): ExTRI2; PMID 25862939
- ZKSCAN3 (zinc finger with KRAB and SCAN domains 3): ExTRI2 (0 up, 2 down); PMID 30755581

Targets with no sign in the literature, given a positive sign by the database's default rules (66):
- ATOH1 (atonal bHLH transcription factor 1): ExTRI2; PMID 35701443
- ATP2C1 (ATPase secretory pathway Ca2+ transporting 1): ExTRI2; PMID 28780169
- CA2 (carbonic anhydrase 2): ExTRI2; PMID 15755676
- CCL5 (C-C motif chemokine ligand 5): ExTRI2; PMID 38075821
- CD14 (CD14 molecule): ExTRI2; PMID 31449711
- CD163 (CD163 molecule): ExTRI2; PMID 31449711
- CD200R1 (CD200 receptor 1): ExTRI2; PMID 32257540
- CDC42 (cell division cycle 42): ExTRI2; PMID 36523604
- CFL1 (cofilin 1): ExTRI2; PMID 28740252
- COL4A2 (collagen type IV alpha 2 chain): ExTRI2; PMID 30092270
- COX4I1 (cytochrome c oxidase subunit 4I1): ExTRI2; PMID 34385008
- CTSL (cathepsin L): ExTRI2; PMID 36202834
- CTSS (cathepsin S): ExTRI2; PMID 37312133
- CX3CL1 (C-X3-C motif chemokine ligand 1): ExTRI2; PMID 22919540
- CXCL8 (C-X-C motif chemokine ligand 8): ExTRI2; PMID 38075821
- DMRT1 (doublesex and mab-3 related transcription factor 1): ExTRI2; PMID 26284970
- DRD2 (dopamine receptor D2): ExTRI2; PMID 29781098
- EGF (epidermal growth factor): ExTRI2; PMID 32914394
- EGR1 (early growth response 1): ExTRI2; PMID 36517890
- ENO1 (enolase 1): ExTRI2; PMID 15755676
- EPN2 (epsin 2): ExTRI2; PMID 37082980
- FABP3 (fatty acid binding protein 3): ExTRI2; PMID 33841128
- FGF20 (fibroblast growth factor 20): ExTRI2; PMID 18568448
- FOXP1 (forkhead box P1): ExTRI2; PMID 25112678
- FTH1 (ferritin heavy chain 1): ExTRI2; PMID 37674042
- FTL (ferritin light chain): ExTRI2; PMID 37674042
- GRID2 (glutamate ionotropic receptor delta type subunit 2): ExTRI2; PMID 35701443
- GRIN1 (glutamate ionotropic receptor NMDA type subunit 1): ExTRI2; PMID 32171588, 35709886
- HSPA9 (heat shock protein family A (Hsp70) member 9): ExTRI2; PMID 33293540
- IREB2 (iron responsive element binding protein 2): ExTRI2; PMID 37674042
- ITPR3 (inositol 1,4,5-trisphosphate receptor type 3): ExTRI2; PMID 34744980
- KCNC1 (potassium voltage-gated channel subfamily C member 1): ExTRI2; PMID 33692101
- KCND3 (potassium voltage-gated channel subfamily D member 3): ExTRI2; PMID 28053029
- KLF9 (KLF transcription factor 9): ExTRI2; PMID 35654261
- LAG3 (lymphocyte activating 3): ExTRI2; PMID 27708076
- LDHB (lactate dehydrogenase B): ExTRI2; PMID 15755676
- MAPK14 (mitogen-activated protein kinase 14): ExTRI2; PMID 32296304
- MAPK3 (mitogen-activated protein kinase 3): ExTRI2; PMID 35421944
- MAPKAPK5 (MAPK activated protein kinase 5): ExTRI2; PMID 37984486
- NDC80 (NDC80 kinetochore complex component): ExTRI2; PMID 18007590
- NEUROD6 (neuronal differentiation 6): ExTRI2; PMID 35701443
- NFKB1 (nuclear factor kappa B subunit 1): ExTRI2; PMID 36523604
- NGF (nerve growth factor): ExTRI2; PMID 26822976
- NTF3 (neurotrophin 3): ExTRI2; PMID 26822976
- PDGFRB (platelet derived growth factor receptor beta): ExTRI2; PMID 32914394
- PLCG1 (phospholipase C gamma 1): ExTRI2; PMID 35421944
- PLG (plasminogen): ExTRI2; PMID 22619171
- PORCN (porcupine O-acyltransferase): ExTRI2; PMID 21696423
- PPP2R1A (protein phosphatase 2 scaffold subunit Aalpha): ExTRI2; PMID 29950985
- PTPRC (protein tyrosine phosphatase receptor type C): ExTRI2; PMID 30316070
- PVALB (parvalbumin): ExTRI2; PMID 35087392
- RYR2 (ryanodine receptor 2): ExTRI2; PMID 34744980
- SAA1 (serum amyloid A1): ExTRI2; PMID 32994688
- SBNO1 (strawberry notch homolog 1): ExTRI2; PMID 29166608
- SFXN3 (sideroflexin 3): ExTRI2; PMID 28049716, 35092170
- SHC1 (SHC adaptor protein 1): ExTRI2; PMID 35421944
- SIRT2 (sirtuin 2): ExTRI2; PMID 30562735
- SLC40A1 (solute carrier family 40 member 1): ExTRI2; PMID 37584076, 26284970, 32210768
- SREBF1 (sterol regulatory element binding transcription factor 1): ExTRI2; PMID 33414430
- SREBF2 (sterol regulatory element binding transcription factor 2): ExTRI2; PMID 33414430
- STAT3 (signal transducer and activator of transcription 3): ExTRI2; PMID 37859325
- TARDBP (TAR DNA binding protein): ExTRI2; PMID 36116552, 20669025
- TGM2 (transglutaminase 2): ExTRI2; PMID 30758814
- TNFAIP3 (TNF alpha induced protein 3): ExTRI2; PMID 27863501
- TRIM32 (tripartite motif containing 32): ExTRI2; PMID 27339877
- ZNHIT1 (zinc finger HIT-type containing 1): ExTRI2; PMID 35175558
